E2F3 regulon
Arabidopsis thaliana, ATRM (Arabidopsis Transcriptional Regulatory Map)

Regulator gene: AT2G36010, E2F transcription factor 3

Activated targets (4):
- AT2G31650, homolog of anti-oxidant 1: PMID 16771839
- CDKB1;1 (AT3G54180), cyclin-dependent kinase B1;1: PMID 15308755
- E2F1 (AT5G22220), E2F transcription factor 1: PMID 16514015
- ATXR6 (AT5G24330), TRITHORAX-RELATED PROTEIN 6: PMID 16771839
